Organism: Saccharomyces cerevisiae S288c
Source: YEASTRACT+
Targets: 512 genes: 0 with DNA binding evidence, 512 with expression evidence, 0 with both
Sign: positive means that the factor raises the gene's expression

Microarray analysis - WT vs TF Deletion (indirect evidence; Reimand 2010, PMID 20385592). Strain BY4741; S288C; R1158. Condition: Standard YPD conditions Dataset ewxtracted from The Longhorn Array Database (LAD). Transcription factor gene deletion. Genes negatively regulated (162):
YBR090C, YBR116C, ATG12, RIB5, SPS22, BUD3, ADY2, SNT1, HMRA1, YCR097W-A, RPL35A, YDL187C, RPL41A, RPL35B, RPL41B, RPS29B, PTC1, VPS54, RAD28, EMC10, DOS2, SSS1, YDR262W, GLO2, ZIP1,
PFU1, TIM11, TFC6, MOR1, THI74, TFB3, MFA1, RPL37B, MNN1, ALD5, STE2, BUD27, HSP12, RPL29, AGA2, LEU1, MCO32, YGR115C, YGR122C-A, ECL1, RIE1, TAF1, PXR1, TIM10, RPL27A,
RPS27B, NOP10, YHR112C, RPL42B, RPC10, BAT1, IMA3, NDC80, BAR1, BUD19, ROQ1, BNA1, URA8, URA1, APL2, OAC1, APE1, AIM26, SNF7, TRX1, FCF2, EMP46, YLR112W, PEP3, IDP2,
RPL37A, LCB5, VPS63, YPT6, TMA7, NEJ1, BOP2, CMG1, YCS4, PIG1, MCM5, DBP9, YSH1, YLR280C, RSO55, YLR282C, YLR287C, RPS30A, COQ11, SEC72, YLR296W, YHC1, ECM38, HRI1, UBC12,
MRPL15, PEX30, RPL38, YLR326W, TMA10, CHS5, YLR334C, SGD1, GAS2, YLR366W, NAM2, URA4, YLR456W, YML108W, YML089C, ATP18, HUG1, SPC2, IOC4, YMR046W-A, CTF13, YMR158C-A, RPS10B, TIF11, RSN1,
BSC4, YNL195C, RPL42A, YNL150W, PGA2, YNL146W, CPT1, TOM7, SPO1, YOL160W, NOP8, RIB4, MDH2, PHM7, YOR008C-A, HSP10, RPS30B, TOA1, RPB10, YOR225W, ISU2, IRC13, YOR268C, IQG1, APL5,
DAP1, YTA6, VPS16, MRPS16, CIT3, CSR2, YAR053W, MIX23, YBL062W, PSY4, ALG14, YFL013W-A

Microarray analysis - WT vs TF Deletion (indirect evidence; Reimand 2010, PMID 20385592). Strain BY4741; S288C; R1158. Condition: Standard YPD conditions Dataset ewxtracted from The Longhorn Array Database (LAD). Transcription factor gene deletion. Genes positively regulated (350):
TEF2, VMA2, ADH5, GDT1, PGI1, YBR197C, YBR224W, TSC10, SSH1, MAL31, HMLALPHA1, YCL065W, FUS1, LEU2, NFS1, DCC1, ILV6, PGK1, YCR013C, PMP1, ELO2, MATALPHA1, YIH1, CDC50, GGC1,
UFD2, VCX1, YDL086W, BDF2, SLC1, TSC13, NOP1, RPL4B, ILT1, MTC5, CCW22, HOM2, SSY1, HMO1, LYS4, YDR338C, TRP4, MRP20, NPL3, SAM2, UTR4, PXP1, PMI40, YND1, GCD11,
CHO1, SAH1, FCY2, FCY21, GET2, DSE1, FTR1, YER152C, OXA1, MYG1, SEC53, TUB2, FRS2, SAD1, DUG1, ZRT1, HAP2, VRG4, SIP2, KEX1, YIP4, RMD9, ARC1, MF(ALPHA)2, SCW11,
MCY1, ORM1, RME1, YGR079W, TWF1, PIL1, TPC1, YGR137W, CYS4, TYS1, TDH3, ZPR1, RPS0A, YHB1, SCW4, BGL2, ZUO1, RPL8A, GUT1, YLF2, MRP4, LAG1, DED81, ECM12, THR1,
VMA16, ERC1, MSC7, TRM5, YHR078W, COX23, EPT1, YCK1, DSE2, ENO2, GPI16, RPS4B, YHR214W-A, IMD2, CSS1, RRD1, PAN6, FLX1, SIM1, POR2, SLM1, CAB2, RGI2, DSN1, YIR016W,
MET28, LYS1, YJL202C, CIS3, INO1, GCD14, PHS1, SAG1, TDH2, TAH11, BFA1, TOR1, CDC11, MIR1, NNF1, RSM7, TDA4, STE24, YJR124C, MNS1, PMT4, RPS4A, HMS2, BAT2, EMC3,
STE3, YKL177W, PIR1, AVT3, YKL136W, APN1, CWP2, TEF4, IXR1, SWD2, LAC1, YKR012C, PRY2, UIP5, NAP1, PTR2, DPS1, PSR1, ADE16, AFB1, YLR041W, RPS0B, ERG3, BMT6, PER33,
EMP70, ALT1, HOG1, STM1, SAM1, PEX13, MSS51, MET17, YLR339C, RPP0, TAL1, ADE13, ELO3, YLR374C, STP3, YLR379W, CSR1, ATP10, IMD3, MRPL4, ERG13, PGA3, PHO84, ATR1, DAT1,
CTK3, YML090W, AIM33, ALO1, TUB1, IMD4, USA1, YOX1, YML018C, PLB2, MRPL3, MSN2, MCM1, SEC14, ADH3, YMR099C, ADE17, DLT1, RIM11, TIF34, YMR153C-A, MRPS8, MLH1, EAR1, GAS3,
FMP42, RIT1, ADH2, ELP6, ERR3, YNL337W, EGT2, KRE1, MCK1, TOS6, PRM1, MET2, LYP1, YIF1, VPS75, CWC25, YNL198C, WHI3, YNL190W, TDA7, PSD1, INN1, DMA2, MET4, EOS1,
SUN4, POR1, MSG5, LAP2, PUB1, SEC12, BUD17, SOL1, YNR042W, AGA1, MDY2, HMI1, YPQ1, ADH1, THI20, SPE2, LDS2, TAT2, TOS7, PFA4, SLG1, TIR4, YOR013W, AKR2, RPL3,
LPX1, MCA1, YOR200W, STE4, MCT1, WTM2, WTM1, ENV9, SRL1, YOR248W, CLP1, DSE3, FAA1, FRT1, YOR331C, PYK2, MEK1, PRT1, YOR376W, FIT3, FEX1, ERR1, ERR2, FEX2, FUM1,
CLN2, YAH1, YPL251W, RBD2, YPL245W, TPK2, RPL7B, YPL197C, DDC1, POS5, MF(ALPHA)1, SVS1, PXA1, RPL5, HHO1, YPL113C, SSU1, RGL1, TIM50, DIG1, CAM1, SRL4, PHO85, CMR3, YPR027C,
VMA13, YPR059C, TKL1, ASA1, TDA6, TIF3, BET2, ERV46, FUN26, SYN8, CYS3, TFC3, NUP60, YAR068W, YAR070C, YAR075W, HEK2, IPP1, RPL4A, MRPL8, TDH1, IMP21, LYS21, YAL069W, YIL082W

Regulon: RTT107 regulon
Systematic name: YHR154W
Product: Rtt107p
